MRGPRX1 (Homo sapiens): relations recorded in Comparative Toxicogenomics Database

MRGPRX1 is affected by Resveratrol [PMID 23557933]; aflatoxin B1 [PMID 27153756]; benzo[a]pyrene [PMID 27901495]; cadmium dichloride [PMID 26472689]; endosulfan [PMID 30090376]; ethylparaben [PMID 37690743]; valproic acid [PMID 29154799].